Organism: Homo sapiens
Source: HPMR, subclass

Members (12):
ACVR1B, ACVR1C, ACVR2A, ACVR2B, ACVRL1, AMHR2, BAMBI, BMPR1A, BMPR1B, BMPR2, TGFBR1, TGFBR2

Category: TGF-beta serine/threonine kinase receptors